Organism: Homo sapiens
Source: OmniPath curated transcription factor targets

Targets, with the resources that list them (33):
- A1CF (APOBEC1 complementation factor): KEGG
- ADIPOR1 (adiponectin receptor 1): CollecTRI, DoRothEA, ExTRI, GEREDB, NTNU.Curated, Pavlidis2021, TRRUST; PMID 18789331, 20125105, 22012952
- ANGPT2 (angiopoietin 2): CollecTRI, DoRothEA, ExTRI, GEREDB, NTNU.Curated, TFactS, TFe, TRRUST; PMID 15132996, 16100571, 17030814, 17258205, 17960565, 18006475, 20213583
- AR (androgen receptor): CollecTRI, DoRothEA, TRRUST; PMID 19074551
- ATG5 (autophagy related 5): KEGG
- CDKN1B (cyclin dependent kinase inhibitor 1B): CollecTRI, DoRothEA, ExTRI, KEGG, NTNU.Curated, SIGNOR, TFactS, TFe, TRRUST; PMID 11094066, 12359217, 12391153, 17015685, 18593906, 18787071, 19281796, 21418583 and 2 more
- CXCR4 (C-X-C motif chemokine receptor 4): CollecTRI, DoRothEA, ExTRI, NTNU.Curated, TFactS, TRRUST; PMID 16100571, 20068066
- EDN1 (endothelin 1): CollecTRI, DoRothEA, ExTRI, GEREDB, NTNU.Curated, Pavlidis2021, TRRUST; PMID 18718910, 19887561
- EGR1 (early growth response 1): CollecTRI, DoRothEA, ExTRI, GEREDB, NTNU.Curated, TRRUST; PMID 18844239, 22865884
- FABP4 (fatty acid binding protein 4): CollecTRI, DoRothEA, ExTRI, GEREDB, NTNU.Curated, TRRUST; PMID 20102700
- FSHB (follicle stimulating hormone subunit beta): CollecTRI, DoRothEA, ExTRI, NTNU.Curated, SIGNOR, TRRUST; PMID 24065703, 24437485
- HYOU1 (hypoxia up-regulated 1): CollecTRI, DoRothEA, ExTRI, NTNU.Curated, TRRUST; PMID 21296878
- IDH1 (isocitrate dehydrogenase (NADP(+)) 1): CollecTRI, SIGNOR; PMID 25648147
- IGFBP1 (insulin like growth factor binding protein 1): CollecTRI, DoRothEA, DoRothEA-A, ExTRI, HTRI, HTRIdb, NTNU.Curated, SIGNOR, TFactS, TFe, TRRUST; PMID 10358014, 10358076, 10385407, 10702299, 10973497, 11570877, 11733864, 12163409 and 11 more
- IL6 (interleukin 6): CollecTRI, CytReg, DoRothEA, ExTRI, GEREDB, NTNU.Curated, TRRUST; PMID 12456685, 19026986, 19074897, 21185807
- IRS2 (insulin receptor substrate 2): ARACNe-GTEx, CollecTRI, DoRothEA, ExTRI, GEREDB, NTNU.Curated, TFactS, TRRUST; PMID 16906224, 20501674, 20685959, 21933986
- KLF2 (KLF transcription factor 2): CollecTRI, DoRothEA, ExTRI, GEREDB, IntAct, KEGG, NTNU.Curated, Pavlidis2021, TFactS, TFe, TRRUST; PMID 18713968, 19136962, 23002242
- LHB (luteinizing hormone subunit beta): CollecTRI, DoRothEA, ExTRI, NTNU.Curated, TRRUST; PMID 22865884, 24065703
- NEUROG3 (neurogenin 3): CollecTRI, DoRothEA, TRRUST; PMID 20033803
- NKX6-1 (NK6 homeobox 1): CollecTRI, DoRothEA, TRRUST; PMID 20033803
- NLK (nemo like kinase): CollecTRI, DoRothEA, TRRUST; PMID 23144700
- PCK1 (phosphoenolpyruvate carboxykinase 1): CollecTRI, DoRothEA, DoRothEA-A, ExTRI, KEGG, NTNU.Curated, SIGNOR, TFactS, TFe; PMID 11467835, 16375695, 16492665, 16804074, 22296760, 22521266, 23995837
- PCK2 (phosphoenolpyruvate carboxykinase 2, mitochondrial): CollecTRI, DoRothEA, DoRothEA-A, HTRI, HTRIdb, KEGG, TFe; PMID 10385407
- PDGFA (platelet derived growth factor subunit A): TRRUST; PMID 19244250
- PDGFB (platelet derived growth factor subunit B): CollecTRI, TFactS, TRRUST; PMID 16100571, 19244250
- PDHX (pyruvate dehydrogenase complex component X): SIGNOR; PMID 12488434
- PRL (prolactin): CollecTRI, DoRothEA, DoRothEA-A, ExTRI, GEREDB, HTRI, HTRIdb, NTNU.Curated, TFactS, TFe, TRRUST; PMID 11893744, 16690806, 17609436, 19727442, 21401636
- RAG1 (recombination activating 1): CollecTRI, DoRothEA, GEREDB, KEGG, Pavlidis2021, TRRUST; PMID 18469817, 21655267
- ROPN1L (rhophilin associated tail protein 1 like): KEGG
- SLC25A22 (solute carrier family 25 member 22): KEGG
- SMURF1 (SMAD specific E3 ubiquitin protein ligase 1): CollecTRI, SIGNOR; PMID 15125842, 21798082
- TNFSF10 (TNF superfamily member 10): CollecTRI, CytReg, DoRothEA, ExTRI, GEREDB, KEGG, NTNU.Curated, TFactS, TFe, TRRUST; PMID 12351634, 15632117, 20200974, 23630076
- TXNIP (thioredoxin interacting protein): ARACNe-GTEx, CollecTRI, DoRothEA, ExTRI, GEREDB, NTNU.Curated, TFactS, TRRUST; PMID 18301748, 19690465, 23803610, 24112473

Transcription factor: FOXO1 (forkhead box O1)
